heterotrimeric G-protein GTPase
Rhea reaction RHEA:19669 (part 11 of 11)

Enzyme classification: EC 3.6.5.1, heterotrimeric G-protein GTPase; EC 3.6.5.n1, elongation factor 4; EC 3.6.5.2, small monomeric GTPase; EC 3.6.5.3, protein-synthesizing GTPase; EC 3.6.5.4, signal-recognition-particle GTPase; EC 3.6.5.5, dynamin GTPase; EC 3.6.5.6, tubulin GTPase
Equation: GTP + H2O = GDP + phosphate + H(+)
Participants:
- GTP [GTP(4−)]: CHEBI:37565; formula C10H12N5O14P3, charge -4; SMILES Nc1nc2c(ncn2[C@@H]2O[C@H](COP(=O)([O-])OP(=O)([O-])OP(=O)([O-])[O-])[C@@H](O)[C@H]2O)c(=O)[nH]1
- H2O [water]: CHEBI:15377; formula H2O, charge 0; SMILES O
- GDP [GDP(3−)]: CHEBI:58189; formula C10H12N5O11P2, charge -3; SMILES Nc1nc2c(ncn2[C@@H]2O[C@H](COP(=O)([O-])OP(=O)([O-])[O-])[C@@H](O)[C@H]2O)c(=O)[nH]1
- phosphate [hydrogenphosphate]: CHEBI:43474; formula HO4P, charge -2; SMILES O=P([O-])([O-])O
- H(+) [hydron]: CHEBI:15378; formula H, charge 1; SMILES [H+]
Reaction SMILES (left to right): NC1=NC2=C(N=CN2[C@@H]2O[C@H](COP(=O)([O-])OP(=O)([O-])OP(=O)([O-])[O-])[C@@H](O)[C@H]2O)C(=O)N1.[H]O[H]>>NC1=NC2=C(N=CN2[C@@H]2O[C@H](COP(=O)([O-])OP(=O)([O-])[O-])[C@@H](O)[C@H]2O)C(=O)N1.O=P([O-])([O-])O.[H+]
Status: approved, chemically balanced.
Gene Ontology function: GO:0003924 GTPase activity
Cross-references: Reactome R-HSA-8851494.6; EcoCyc RXN0-5462; MetaCyc RXN0-5462; KEGG R00335
Comment: RHEA:19669 part of RHEA:64904 RHEA:19669 part of RHEA:83279
Specific form of: a ribonucleoside 5'-triphosphate + H2O = a ribonucleoside 5'-diphosphate + phosphate + H(+) (RHEA:23680)

- Thermococcus sibiricus (strain DSM 12597 / MM 739): tuf, Elongation factor 1-alpha (C6A4R7; physiological direction left-to-right; by sequence model)
- Thermofilum pendens (strain DSM 2475 / Hrk 5): tuf, Elongation factor 1-alpha (A1RXW9; physiological direction left-to-right; by sequence model)
- Thermoplasma acidophilum (strain ATCC 25905 / DSM 1728 / JCM 9062 / NBRC 15155 / AMRC-C165): tuf, Elongation factor 1-alpha (P19486; physiological direction left-to-right; by sequence model); ftsY, Signal recognition particle receptor FtsY (Q9HJ93; by sequence model); srp54, Signal recognition particle 54 kDa protein (Q9HKT0; by sequence model); eif2g, Translation initiation factor 2 subunit gamma (Q9HLA7; by sequence model)
- Thermoplasma volcanium (strain ATCC 51530 / DSM 4299 / JCM 9571 / NBRC 15438 / GSS1): eif2g, Translation initiation factor 2 subunit gamma (Q978W8; by sequence model); tuf, Elongation factor 1-alpha (Q979T1; physiological direction left-to-right; by sequence model); srp54, Signal recognition particle 54 kDa protein (Q979Y8; by sequence model)
- Thermosipho africanus (strain TCF52B): tuf, Elongation factor Tu (B7IHU4; physiological direction left-to-right; by sequence model)
- Thermosipho melanesiensis (strain DSM 12029 / CIP 104789 / BI429): tuf, Elongation factor Tu (A6LLL1; physiological direction left-to-right; by sequence model)
- Thermosynechococcus vestitus (strain NIES-2133 / IAM M-273 / BP-1): tuf, Elongation factor Tu (Q8DI42; physiological direction left-to-right; by sequence model); lepA, Elongation factor 4 (Q8DM20; by sequence model)
- Thermotoga maritima (strain ATCC 43589 / DSM 3109 / JCM 10099 / NBRC 100826 / MSB8): tuf, Elongation factor Tu (P13537; physiological direction left-to-right; by sequence model); lepA, Elongation factor 4 (Q9X1V8; by sequence model)
- Thermotoga neapolitana (strain ATCC 49049 / DSM 4359 / NBRC 107923 / NS-E): tuf, Elongation factor Tu (B9K884; physiological direction left-to-right; by sequence model)
- Thermotoga petrophila (strain ATCC BAA-488 / DSM 13995 / JCM 10881 / RKU-1): tuf, Elongation factor Tu (A5IM81; physiological direction left-to-right; by sequence model)
- Thermotoga sp. (strain RQ2): tuf, Elongation factor Tu (B1LBP2; physiological direction left-to-right; by sequence model)
- Thermus aquaticus: ffh, Signal recognition particle protein (O07347; by sequence model); ftsY, Signal recognition particle receptor FtsY (P83749; by sequence model); tuf, Elongation factor Tu (Q01698; physiological direction left-to-right; by sequence model)
- Thermus thermophilus: tufA, Elongation factor Tu-A (P60338; physiological direction left-to-right; by sequence model)
- Thermus thermophilus (strain ATCC 27634 / DSM 579 / HB8): tufB, Elongation factor Tu-B (P60339; physiological direction left-to-right; by sequence model); tufA, Elongation factor Tu-A (Q5SHN6; physiological direction left-to-right; by sequence model); lepA, Elongation factor 4 (Q5SKA7; by sequence model)
- Thermus thermophilus (strain ATCC BAA-163 / DSM 7039 / HB27): tuf1, Elongation factor Tu (Q72GW4; physiological direction left-to-right; by sequence model); lepA, Elongation factor 4 (Q72KV2; by sequence model)
- Thiobacillus denitrificans (strain ATCC 25259 / T1): lepA, Elongation factor 4 (Q3SH47; by sequence model); tuf1, Elongation factor Tu (Q3SLQ1; physiological direction left-to-right; by sequence model)
- Thiomonas delicata (Thiomonas cuprina): tuf, Elongation factor Tu (P42481; physiological direction left-to-right; by sequence model)
- Tibrogargan virus (strain CS132) (TIBV): L, RNA-directed RNA polymerase L (D8V078; by similarity)
- Tolumonas auensis (strain DSM 9187 / NBRC 110442 / TA 4): lepA, Elongation factor 4 (C4LBZ6; by sequence model)
- Torpedo marmorata (Marbled electric ray): Tubulin alpha chain (P36220; physiological direction left-to-right; by similarity)
- Toxoplasma gondii: Tubulin alpha chain (P10873; physiological direction left-to-right; by similarity); tufA, Elongation factor Tu, apicoplast (Q9TMM9; physiological direction left-to-right; by sequence model)
- Toxoplasma gondii (strain ATCC 50611 / Me49): RAB11A, Ras-related protein Rab11a (A0A125YY17; physiological direction left-to-right; by similarity); DRPA, Dynamin-related protein DrpA (S8EYU3; by similarity)
- Treponema denticola (strain ATCC 35405 / DSM 14222 / CIP 103919 / JCM 8153 / KCTC 15104): lepA, Elongation factor 4 (P60794; by sequence model); tuf, Elongation factor Tu (Q73PN3; physiological direction left-to-right; by sequence model)
- Treponema pallidum (strain DSM 117211 / Nichols): tuf, Elongation factor Tu (O83217; physiological direction left-to-right; by sequence model); lepA, Elongation factor 4 (O83523; by sequence model)
- Treponema pallidum subsp. pallidum (strain SS14): lepA, Elongation factor 4 (B2S3A4; by sequence model)
- Trichlorobacter lovleyi (strain ATCC BAA-1151 / DSM 17278 / SZ) (Geobacter lovleyi): lepA, Elongation factor 4 (B3E9R0; by sequence model)
- Trichoderma reesei (Filamentous fungus) (Hypocrea jecorina): sar1, Small COPII coat GTPase sar1 (P78976)
- Trichodesmium erythraeum (strain IMS101): lepA, Elongation factor 4 (Q112D2; by sequence model); tuf, Elongation factor Tu (Q118Z2; physiological direction left-to-right; by sequence model)
- Trichoplax adhaerens (Trichoplax reptans): TRIADDRAFT_56304, Translation factor GUF1 homolog, mitochondrial (B3RXR7; by sequence model)
- Trichormus variabilis (strain ATCC 29413 / PCC 7937) (Anabaena variabilis): tuf, Elongation factor Tu (Q3MDM5; physiological direction left-to-right; by sequence model); lepA, Elongation factor 4 (Q3MG20; by sequence model)
- Trieres chinensis (Marine centric diatom) (Odontella sinensis): tufA, Elongation factor Tu, chloroplastic (P49462; physiological direction left-to-right; by sequence model)
- Triticum aestivum (Wheat): TUBA, Tubulin alpha chain (Q9ZRB7; physiological direction left-to-right; by similarity)
- Tropheryma whipplei (strain TW08/27) (Whipple's bacillus): lepA, Elongation factor 4 (Q83NI1; by sequence model); tuf, Elongation factor Tu (Q83NT9; physiological direction left-to-right; by sequence model)
- Tropheryma whipplei (strain Twist) (Whipple's bacillus): tuf, Elongation factor Tu (Q83GW1; physiological direction left-to-right; by sequence model); lepA, Elongation factor 4 (Q83MZ5; by sequence model)
- Trypanosoma brucei brucei (strain 927/4 GUTat10.1): Tb10.70.4600, Translation factor GUF1 homolog, mitochondrial (Q38BU9; by sequence model)
- Trypanosoma brucei rhodesiense: Tubulin alpha chain (P04106; physiological direction left-to-right; by similarity)
- Trypanosoma cruzi: Tubulin alpha chain (Q27352; physiological direction left-to-right; by similarity)
- Trypanosoma cruzi (strain CL Brener): Tc00.1047053503697.90, Translation factor GUF1 homolog 1, mitochondrial (Q4DKF7; by sequence model); Tc00.1047053504105.210, Translation factor GUF1 homolog 2, mitochondrial (Q4DZ91; by sequence model)
- Tupaia virus (isolate Tupaia/Thailand/-/1986) (TUPV): L, RNA-directed RNA polymerase L (Q4VKV2; by similarity)
- Tupiella akineta (Green alga) (Pseudendoclonium akinetum): tufA, Elongation factor Tu, chloroplastic (Q3ZJ24; physiological direction left-to-right; by sequence model)
- Tyrophagus putrescentiae (Mold mite) (Acarus putrescentiae): Tubulin alpha chain (Q52PV9; physiological direction left-to-right; by similarity)
- Uncinocarpus reesii (strain UAMH 1704) (Gymnoascus siglerae): GUF1, Translation factor GUF1, mitochondrial (C4JWU3; by sequence model)
- Ureaplasma parvum serovar 3 (strain ATCC 27815 / 27 / NCTC 11736): lepA, Elongation factor 4 (B1AIW2; by sequence model); tuf, Elongation factor Tu (B1AJG3; physiological direction left-to-right; by sequence model)
- Ureaplasma parvum serovar 3 (strain ATCC 700970): tuf, Elongation factor Tu (P50068; physiological direction left-to-right; by sequence model); lepA, Elongation factor 4 (Q9PQG7; by sequence model)
- Ureaplasma urealyticum serovar 10 (strain ATCC 33699 / Western): lepA, Elongation factor 4 (B5ZBD4; by sequence model); tuf, Elongation factor Tu (B5ZC31; physiological direction left-to-right; by sequence model)
- Vanderwaltozyma polyspora (strain ATCC 22028 / DSM 70294 / BCRC 21397 / CBS 2163 / NBRC 10782 / NRRL Y-8283 / UCD 57-17) (Kluyveromyces polysporus): GUF1, Translation factor GUF1, mitochondrial (A7TPD4; by sequence model)
- Variovorax paradoxus (strain S110): lepA, Elongation factor 4 (C5CSF2; by sequence model)
- Verminephrobacter eiseniae (strain EF01-2): tuf1, Elongation factor Tu (A1WHC3; physiological direction left-to-right; by sequence model); lepA, Elongation factor 4 (A1WMW4; by sequence model)
- Verticillium dahliae (strain VdLs.17 / ATCC MYA-4575 / FGSC 10137) (Verticillium wilt): RAC1, Small GTPase RAC1 (G2WXZ2; physiological direction left-to-right; by similarity)
- Vesicomyosocius okutanii subsp. Calyptogena okutanii (strain HA): tuf1, Elongation factor Tu (A5CW32; physiological direction left-to-right; by sequence model); lepA, Elongation factor 4 (A5CWJ4; by sequence model)
- Vesicular stomatitis Indiana virus (strain 85CLB South America) (VSIV): L, RNA-directed RNA polymerase L (Q8B0H5; by similarity)
- Vesicular stomatitis Indiana virus (strain 94GUB Central America) (VSIV): L, RNA-directed RNA polymerase L (Q8B0H0; by similarity)
- Vesicular stomatitis Indiana virus (strain 98COE North America) (VSIV): L, RNA-directed RNA polymerase L (Q8B0I0; by similarity)
- Vesicular stomatitis Indiana virus (strain Mudd-Summers) (VSIV): L, RNA-directed RNA polymerase L (Q98776; by similarity)
- Vesicular stomatitis New Jersey virus (strain Hazelhurst subtype Hazelhurst) (VSNJV): L, RNA-directed RNA polymerase L (P13615; by similarity)
- Vesicular stomatitis New Jersey virus (strain Ogden subtype Concan) (VSNJV): L, RNA-directed RNA polymerase L (P16379; by similarity)
- Vibrio atlanticus (strain LGP32) (Vibrio splendidus (strain Mel32)): lepA, Elongation factor 4 (B7VK81; by sequence model)
- Vibrio campbellii (strain ATCC BAA-1116): tuf1, Elongation factor Tu (A7MXE4; physiological direction left-to-right; by sequence model); lepA, Elongation factor 4 (A7MZB0; by sequence model)
- Vibrio cholerae serotype O1 (strain ATCC 39315 / El Tor Inaba N16961): lepA, Elongation factor 4 (Q9KPB0; by sequence model); tufB, Elongation factor Tu-B (Q9KUZ6; physiological direction left-to-right; by sequence model); tufA, Elongation factor Tu-A (Q9KV37; physiological direction left-to-right; by sequence model)
- Vibrio cholerae serotype O1 (strain ATCC 39541 / Classical Ogawa 395 / O395): tuf1, Elongation factor Tu (A5F3K0; physiological direction left-to-right; by sequence model); lepA, Elongation factor 4 (A5F5G3; by sequence model)
- Vibrio cholerae serotype O1 (strain M66-2): lepA, Elongation factor 4 (C3LR06; by sequence model)
- Vibrio parahaemolyticus serotype O3:K6 (strain RIMD 2210633): tufA, Elongation factor Tu (Q877T5; physiological direction left-to-right; by sequence model); lepA, Elongation factor 4 (Q87LN7; by sequence model)
- Vibrio vulnificus (strain CMCP6): lepA, Elongation factor 4 (Q8DC78; by sequence model); tuf2, Elongation factor Tu 2 (Q8DCQ7; physiological direction left-to-right; by sequence model); tuf1, Elongation factor Tu 1 (Q8DD27; physiological direction left-to-right; by sequence model)
- Vibrio vulnificus (strain YJ016): tuf2, Elongation factor Tu 2 (Q7MGR1; physiological direction left-to-right; by sequence model); tuf1, Elongation factor Tu 1 (Q7MH43; physiological direction left-to-right; by sequence model); lepA, Elongation factor 4 (Q7MHN6; by sequence model)
- Vitis vinifera (Grape): VITISV_013255, Translation factor GUF1 homolog, chloroplastic (A5B4D2; by sequence model)
- Volvox carteri (Green alga): TUBA1, Tubulin alpha-1/alpha-2 chain (P11481; physiological direction left-to-right; by similarity)
- Wigglesworthia glossinidia brevipalpis: tuf, Elongation factor Tu (Q8D240; physiological direction left-to-right; by sequence model); lepA, Elongation factor 4 (Q8D307; by sequence model)
- Wolbachia pipientis subsp. Culex pipiens (strain wPip): lepA, Elongation factor 4 (B3CPV1; by sequence model)
- Wolbachia pipientis wMel: tuf2, Elongation factor Tu 2 (Q73H85; physiological direction left-to-right; by sequence model); lepA, Elongation factor 4 (Q73HR8; by sequence model); tuf1, Elongation factor Tu 1 (Q73IX6; physiological direction left-to-right; by sequence model)
- Wolbachia sp. subsp. Brugia malayi (strain TRS): lepA, Elongation factor 4 (Q5GRW9; by sequence model); tuf2, Elongation factor Tu 2 (Q5GRY3; physiological direction left-to-right; by sequence model); tuf1, Elongation factor Tu 1 (Q5GSU2; physiological direction left-to-right; by sequence model)
- Wolbachia sp. subsp. Drosophila simulans (strain wRi): lepA, Elongation factor 4 (C0R5S3; by sequence model)
- Wolinella succinogenes (strain ATCC 29543 / DSM 1740 / CCUG 13145 / JCM 31913 / LMG 7466 / NCTC 11488 / FDC 602W) (Vibrio succinogenes): tuf, Elongation factor Tu (P42482; physiological direction left-to-right; by sequence model); lepA, Elongation factor 4 (Q7M8H5; by sequence model)
- Xanthobacter versatilis: lepA, Elongation factor 4 (A7IEG8; by sequence model)
- Xanthomonas campestris pv. campestris (strain 8004): tuf2, Elongation factor Tu 2 (Q4URC5; physiological direction left-to-right; by sequence model); tuf1, Elongation factor Tu 1 (Q4URD7; physiological direction left-to-right; by sequence model); lepA, Elongation factor 4 (Q4USF4; by sequence model)
- Xanthomonas campestris pv. campestris (strain ATCC 33913 / DSM 3586 / NCPPB 528 / LMG 568 / P 25): lepA, Elongation factor 4 (Q8PB55; by sequence model); tufB, Elongation factor Tu-B (Q8PC51; physiological direction left-to-right; by sequence model); tufA, Elongation factor Tu-A (Q8PC59; physiological direction left-to-right; by sequence model)
- Xanthomonas campestris pv. campestris (strain B100): tuf1, Elongation factor Tu 1 (B0RU84; physiological direction left-to-right; by sequence model); tuf2, Elongation factor Tu 2 (B0RU96; physiological direction left-to-right; by sequence model); lepA, Elongation factor 4 (B0RX30; by sequence model)
- Xanthomonas citri pv. citri (strain 306): tufA, Elongation factor Tu (Q8NL22; physiological direction left-to-right; by sequence model); lepA, Elongation factor 4 (Q8PMV3; by sequence model)
- Xanthomonas euvesicatoria pv. vesicatoria (strain 85-10) (Xanthomonas campestris pv. vesicatoria): lepA, Elongation factor 4 (Q3BVV9; by sequence model); tuf1, Elongation factor Tu (Q3BWY6; physiological direction left-to-right; by sequence model)
- Xanthomonas oryzae pv. oryzae (strain KACC10331 / KXO85): tuf1, Elongation factor Tu (Q5GWR8; physiological direction left-to-right; by sequence model); lepA, Elongation factor 4 (Q5H1R5; by sequence model)
- Xanthomonas oryzae pv. oryzae (strain MAFF 311018): tuf1, Elongation factor Tu (Q2NZX1; physiological direction left-to-right; by sequence model); lepA, Elongation factor 4 (Q2P4M4; by sequence model)
- Xanthomonas oryzae pv. oryzae (strain PXO99A): lepA, Elongation factor 4 (B2SRY0; by sequence model)
- Xenopus laevis (African clawed frog): gfm1, Elongation factor G, mitochondrial (A5PKR8; physiological direction left-to-right; by similarity); tuba, Tubulin alpha chain (P08537; physiological direction left-to-right; by similarity); gna0, Guanine nucleotide-binding protein G(o) subunit alpha (P10825; physiological direction left-to-right; by similarity); gnai1, Guanine nucleotide-binding protein G(i) subunit alpha-1 (P27044; physiological direction left-to-right; by similarity); gnat, Guanine nucleotide-binding protein G(t) subunit alpha (P38407; physiological direction left-to-right; by similarity); gnaq, Guanine nucleotide-binding protein G(q) subunit alpha (P38410; physiological direction left-to-right; by similarity); gna11, Guanine nucleotide-binding protein subunit alpha-11 (P43444; physiological direction left-to-right; by similarity); drg1, Developmentally-regulated GTP-binding protein 1 (P43690; by similarity); arf1, ADP-ribosylation factor 1 (P51643; by similarity); arf6, ADP-ribosylation factor 6 (P51645; physiological direction left-to-right; by similarity); ran, GTP-binding nuclear protein Ran (P52301; physiological direction left-to-right; by similarity); kras, GTPase KRas (Q05147; by similarity); rab19, Ras-related protein Rab-19 (Q32NQ0; physiological direction left-to-right; by similarity); gpn3, GPN-loop GTPase 3 (Q4V7Z0; physiological direction left-to-right; by similarity); gtpbp1, GTP-binding protein 1 (Q5XGS8; physiological direction left-to-right; by similarity); gpn2, GPN-loop GTPase 2 (Q66KF6; physiological direction left-to-right; by similarity); gtpbp6, GTP-binding protein 6 (Q6DCC6; physiological direction left-to-right; by similarity); atl2, Atlastin-2 (Q6GN29; physiological direction left-to-right; by similarity); rabl3, Rab-like protein 3 (Q6GPS4; physiological direction left-to-right; by similarity); ralb-b, Ras-related protein ralB-B (Q6IP71; curator inference); rap1b, Ras-related protein Rap-1b (Q7ZXH7; by similarity); eef2.1.L, Elongation factor 2 (Q7ZXP8; physiological direction left-to-right; by similarity); rasl11b, Ras-like protein family member 11B (Q8AVS6; by similarity); arl3, ADP-ribosylation factor-like protein 3 (Q8QHI3; physiological direction left-to-right; by similarity); nras, GTPase NRas (Q91806; by similarity); ralb-a, Ras-related protein ralB-A (Q9YH09; curator inference)
- Xenopus tropicalis (Western clawed frog) (Silurana tropicalis): rabl3, Rab-like protein 3 (A4IHM6; physiological direction left-to-right; by similarity); rasef, Ras and EF-hand domain-containing protein (Q08CX1; physiological direction left-to-right; by similarity); entpd7, Ectonucleoside triphosphate diphosphohydrolase 7 (Q28CF8; by similarity); gpn3, GPN-loop GTPase 3 (Q28I42; physiological direction left-to-right; by similarity); tuba, Tubulin alpha chain (Q28IX8; physiological direction left-to-right; by similarity); rab19, Ras-related protein Rab-19 (Q28IZ3; physiological direction left-to-right; by similarity); gpn2, GPN-loop GTPase 2 (Q5BJ53; physiological direction left-to-right; by similarity); rasl11b, Ras-like protein family member 11B (Q5FVY2; by similarity); rap1b, Ras-related protein Rap-1b (Q640R7; by similarity); rhot2, Mitochondrial Rho GTPase 2 (Q6DIS1; physiological direction left-to-right; by similarity); ran, GTP-binding nuclear protein Ran (Q6GL85; physiological direction left-to-right; by similarity)
- Xylella fastidiosa (strain 9a5c): tufA, Elongation factor Tu (Q9P9Q9; physiological direction left-to-right; by sequence model); lepA, Elongation factor 4 (Q9PBA1; by sequence model)
- Xylella fastidiosa (strain M12): lepA, Elongation factor 4 (B0U3D5; by sequence model)
- Xylella fastidiosa (strain M23): lepA, Elongation factor 4 (B2I601; by sequence model)
- Xylella fastidiosa (strain Temecula1 / ATCC 700964): tufA, Elongation factor Tu (Q877P8; physiological direction left-to-right; by sequence model); lepA, Elongation factor 4 (Q87C09; by sequence model)
- Yarrowia lipolytica (strain CLIB 122 / E 150) (Yeast) (Candida lipolytica): GUF1, Translation factor GUF1, mitochondrial (Q6C255; by sequence model); SAR1, Small COPII coat GTPase SAR1 (Q6CB54); YALI0C20317g, GPN-loop GTPase 3 (Q6CBB5; physiological direction left-to-right; by similarity); SRP54, Signal recognition particle subunit SRP54 (Q99150; physiological direction left-to-right; by similarity)
- Yersinia enterocolitica serotype O:8 / biotype 1B (strain NCTC 13174 / 8081): tuf1, Elongation factor Tu 1 (A1JIH3; physiological direction left-to-right; by sequence model); lepA, Elongation factor 4 (A1JKK1; by sequence model); tuf2, Elongation factor Tu 2 (A1JS52; physiological direction left-to-right; by sequence model)
- Yersinia pestis: tufB, Elongation factor Tu-B (Q8ZAN8; physiological direction left-to-right; by sequence model); lepA, Elongation factor 4 (Q8ZD74; by sequence model); tufA, Elongation factor Tu-A (Q8ZJB2; physiological direction left-to-right; by sequence model)
- Yersinia pestis (strain Pestoides F): tuf1, Elongation factor Tu 1 (A4TGY7; physiological direction left-to-right; by sequence model); lepA, Elongation factor 4 (A4TKY0; by sequence model); tuf2, Elongation factor Tu 2 (A4TS36; physiological direction left-to-right; by sequence model)
- Yersinia pestis bv. Antiqua (strain Angola): lepA, Elongation factor 4 (A9R400; by sequence model)
- Yersinia pestis bv. Antiqua (strain Antiqua): tuf2, Elongation factor Tu 2 (Q1C1T4; physiological direction left-to-right; by sequence model); tuf1, Elongation factor Tu 1 (Q1C2U1; physiological direction left-to-right; by sequence model); lepA, Elongation factor 4 (Q1C557; by sequence model)
- Yersinia pestis bv. Antiqua (strain Nepal516): tuf2, Elongation factor Tu 2 (Q1CCT9; physiological direction left-to-right; by sequence model); lepA, Elongation factor 4 (Q1CKE6; by sequence model); tuf1, Elongation factor Tu 1 (Q1CN86; physiological direction left-to-right; by sequence model)
- Yersinia pseudotuberculosis serotype I (strain IP32953): tuf2, Elongation factor Tu 2 (Q664R7; physiological direction left-to-right; by sequence model); lepA, Elongation factor 4 (Q667U9; by sequence model); tuf1, Elongation factor Tu 1 (Q66FQ9; physiological direction left-to-right; by sequence model)
- Yersinia pseudotuberculosis serotype IB (strain PB1/+): lepA, Elongation factor 4 (B2KA49; by sequence model)
- Yersinia pseudotuberculosis serotype O:1b (strain IP 31758): lepA, Elongation factor 4 (A7FFT7; by sequence model); tuf1, Elongation factor Tu 1 (A7FNJ0; physiological direction left-to-right; by sequence model); tuf2, Elongation factor Tu 2 (A7FNN8; physiological direction left-to-right; by sequence model)
- Yersinia pseudotuberculosis serotype O:3 (strain YPIII): lepA, Elongation factor 4 (B1JRC5; by sequence model)
- Zaire ebolavirus (strain Kikwit-95) (ZEBOV) (Zaire Ebola virus): L, RNA-directed RNA polymerase L (Q6V1Q2; by similarity)
- Zaire ebolavirus (strain Mayinga-76) (ZEBOV) (Zaire Ebola virus): L, RNA-directed RNA polymerase L (Q05318; by similarity)
- Zea mays (Maize): TUBA1, Tubulin alpha-1 chain (P14640; physiological direction left-to-right; by similarity); TUBA2, Tubulin alpha-2 chain (P14641; physiological direction left-to-right; by similarity); TUBA3, Tubulin alpha-3 chain (P22275; physiological direction left-to-right; by similarity); TUBA4, Tubulin alpha-4 chain (P33626; physiological direction left-to-right; by similarity); TUBA6, Tubulin alpha-6 chain (P33627; physiological direction left-to-right; by similarity); TUBA5, Tubulin alpha-5 chain (Q02245; physiological direction left-to-right; by similarity)
- Zygosaccharomyces rouxii (Yeast) (Saccharomyces rouxii): GUF1, Translation factor GUF1, mitochondrial (C5DWG7; by sequence model)
- Zymomonas mobilis subsp. mobilis (strain ATCC 31821 / ZM4 / CP4): lepA, Elongation factor 4 (Q5NLP5; by sequence model); tuf, Elongation factor Tu (Q5NQ65; physiological direction left-to-right; by sequence model)
- Zymoseptoria tritici (Speckled leaf blotch fungus) (Septoria tritici): Tubulin alpha chain (O94128; physiological direction left-to-right; by similarity)

Literature: PMID:15576788, PMID:8529670, PMID:29364879, PMID:19591841, PMID:10601028, PMID:38386260, PMID:33619562
